Pathway: flavonoid biosynthesis
Organism: Canna generalis (Canna lily) (Canna glauca x Canna indica)

Class: Secondary metabolite biosynthesis

Member: Chalcone--flavanone isomerase, gene CHI, UniProt Q3Y4F4, EC 5.5.1.6
  a chalcone = a flavanone.
